iAM_Pb448: Biosynthesis of steroids
Organism: Plasmodium berghei
6 reactions and 5 genes.
The model file names no subsystems; reactions are grouped by the subsystem or pathway that their identifiers have in BiGG, VMH, KEGG or MetaCyc, so a group may be only a fragment of its pathway.

1. Dimethylallyl-diphosphate synthase, EC 1.17.1.2
   1-hydroxy-2-methyl-2-(E)-butenyl 4-diphosphate + H+ + NADPH -> Dimethylallyl diphosphate + H2O + NADP+  (chloroplast)
   Genes: PBANKA_020870

2. 1-deoxy-D-xylulose-5-phosphate synthase, EC 2.2.1.7
   Glyceraldehyde 3-phosphate + H+ + Pyruvate -> CO2 + 1-deoxy-D-xylulose 5-phosphate  (chloroplast)
   Genes: PBANKA_135100

3. 1-deoxy-D-xylulose-5-phosphate reductoisomerase, EC 1.1.1.267
   1-deoxy-D-xylulose 5-phosphate + H+ + NADPH -> 2-C-methyl-D-erythritol 4-phosphate + NADP+  (chloroplast)
   Genes: PBANKA_133060

4. 4-(cytidine 5'-diphospho)-2-C-methyl-D-erythritol kinase, EC 2.7.1.148
   4-(cytidine 5'-diphospho)-2-C-methyl-D-erythritol + ATP -> 2-phospho-4-(cytidine 5'-diphospho)-2-C-methyl-D-erythritol + ADP + H+  (chloroplast)
   Genes: PBANKA_110280

5. 2-C-methyl-D-erythritol 2,4-cyclodiphosphate synthase, EC 4.6.1.12
   2-phospho-4-(cytidine 5'-diphospho)-2-C-methyl-D-erythritol -> 2-C-methyl-D-erythritol 2,4-cyclodiphosphate + CMP  (chloroplast)
   Genes: PBANKA_030640

6. Isopentenyl-diphosphate synthase, EC 1.17.1.2
   1-hydroxy-2-methyl-2-(E)-butenyl 4-diphosphate + H+ + NADPH -> H2O + Isopentenyl diphosphate + NADP+  (chloroplast)
   Genes: PBANKA_020870

Genes: PBANKA_020870, PBANKA_133060, PBANKA_135100, PBANKA_030640, PBANKA_110280